One subsystem of iCBG21FR (BioModels MODEL2102050001), a genome-scale metabolic model of Corynebacterium glutamicum ATCC 13032: 5 reactions and 6 genes.

1. Glutaminase, EC 1.4.7.1, 3.5.1.38, 6.3.4.2, 6.3.5.2, 6.3.5.5, 6.3.5.4, 3.5.1.2, 1.4.1.13, 4.3.3.6
   L-Glutamine + H2O -> L-Glutamate + Ammonium  (cytosol)
   Genes: lcl_NC_006958_1_prot_WP_003860838_1_2359

2. Glutamate racemase, EC 5.1.1.3
   D-Glutamate <-> L-Glutamate  (cytosol)
   Genes: lcl_NC_006958_1_prot_WP_011015179_1_2390

3. Phosphoribosylformylglycinamidine synthase, EC 6.3.5.3
   ATP + N2-Formyl-N1-(5-phospho-D-ribosyl)glycinamide + L-Glutamine + H2O -> L-Glutamate + H+ + Phosphate + 2-(Formamido)-N1-(5-phospho-D-ribosyl)acetamidine + ADP  (cytosol)
   Genes: lcl_NC_006958_1_prot_WP_003863118_1_2469 and lcl_NC_006958_1_prot_WP_011015233_1_2468

4. UDP-N-acetylmuramoyl-L-alanine synthetase, EC 6.3.2.8
   ATP + L-Alanine + UDP-N-acetylmuramate -> Phosphate + H+ + UDP-N-acetylmuramoyl-L-alanine + ADP  (cytosol)
   Genes: lcl_NC_006958_1_prot_WP_011014921_1_2050

5. UDP-N-acetylmuramoyl-L-alanyl-D-glutamate synthetase, EC 6.3.2.9
   ATP + D-Glutamate + UDP-N-acetylmuramoyl-L-alanine -> UDP-N-acetylmuramoyl-L-alanyl-D-glutamate + Phosphate + H+ + ADP  (cytosol)
   Genes: lcl_NC_006958_1_prot_WP_011014923_1_2053

Genes: lcl_NC_006958_1_prot_WP_003860838_1_2359, lcl_NC_006958_1_prot_WP_011015179_1_2390, lcl_NC_006958_1_prot_WP_003863118_1_2469, lcl_NC_006958_1_prot_WP_011015233_1_2468, lcl_NC_006958_1_prot_WP_011014923_1_2053, lcl_NC_006958_1_prot_WP_011014921_1_2050

Subsystem: G cgb00471